MNXR184925: galactan endo-beta-1,3-galactanase

Reaction: beta-1-3-Galactans (MNXM744313) = H2O (WATER)
Not balanced or not checked.
EC numbers: 3.2.1.181 (galactan endo-beta-1,3-galactanase)

The same reaction in each source database:
- ModelSEED rxn43029: H2O = beta-1-3-Galactans
